Regulon: GadX regulon
Species: Escherichia coli K-12 MG1655
Database: RegulonDB 14.5
Description: The transcriptional activator GadX, for "Glutamic acid decarboxylase," is positively autoregulated and controls the transcription of pH-inducible genes, including the principal acid resistance system , is glutamate dependent (GAD), is also referred to as the GAD system, and its genes are involved in multidrug efflux . In addition GadX also activates the transcription of the central activator involved in the acid response . The physiological inducer is unknown. Richard et al. proposed that GadX can sense intracellular Na+ concentrations, but the mechanism is not known . GadX is one of the regulators of the acid resistance system and is encoded by the unusual gadXW operon, which is located in the region called the acid fitness island .
Encoded by: gadX
Also called: YhiX; GadX
Active forms: GadX
Regulator type: transcription factor
Targets: 34 genes (23 activated, 7 repressed, 4 both)
Site symmetry: asymmetric
Sequences: binding site in capitals, flanks in lower case

Regulated transcription units and genes:
- hdeAB-yhiD (promoter hdeAp, sigma70): hdeA, periplasmic acid stress chaperone HdeA; hdeB, periplasmic acid stress chaperone HdeB; yhiD, inner membrane protein YhiD
    activator, site gcgtctaagaATGCAGTCGATTTAATAAAAatttcctaat at -126.5 from the transcription start; weak evidence (automated inference based on similarity to consensus sequences; gene expression analysis). PMID 12730179, 18083817
    repressor, site gcgtctaagaATGCAGTCGATTTAATAAAAatttcctaat at -126.5 from the transcription start; weak evidence (automated inference based on similarity to consensus sequences; gene expression analysis). PMID 12730179, 18083817
    activator, site tgaaataaaaATATCTGATTTTGATATTTTccatcaacat at -53.5 from the transcription start; strong evidence (a person inferred or reviewed a computer inference of sequence function based on similarity to a consensus sequence.; binding of purified proteins; gene expression analysis). PMID 12730179, 14702398, 18083817, 18808381
    repressor, site tgcatctgtaACTCATTGTATTGAAATAAAaatatctgat at -74.5 from the transcription start; strong evidence (a person inferred or reviewed a computer inference of sequence function based on similarity to a consensus sequence.; automated inference based on similarity to consensus sequences; binding of purified proteins; gene expression analysis). PMID 12730179, 14702398, 18083817, 18808381
    repressor, site tgaaataaaaATATCTGATTTTGATATTTTccatcaacat at -53.5 from the transcription start; strong evidence (a person inferred or reviewed a computer inference of sequence function based on similarity to a consensus sequence.; binding of purified proteins; gene expression analysis). PMID 12730179, 14702398, 18083817, 18808381
    activator, site tgcatctgtaACTCATTGTATTGAAATAAAaatatctgat at -74.5 from the transcription start; strong evidence (a person inferred or reviewed a computer inference of sequence function based on similarity to a consensus sequence.; automated inference based on similarity to consensus sequences; binding of purified proteins; gene expression analysis). PMID 12730179, 14702398, 18083817, 18808381
- gadEF (promoter gadEp3, sigma70): gadE, DNA-binding transcriptional activator GadE; gadF, small regulatory RNA GadF
    activator, site aaacattatcATGGCTGATATTTTCCGTAGtcaggtttaa at -29.5 from the transcription start; strong evidence (a person inferred or reviewed a computer inference of sequence function based on similarity to a consensus sequence.; binding of purified proteins; gene expression analysis). PMID 12730179, 17660422, 18297445, 19220752, 18808381
    activator, site ctatggcaaaTTAGCCATTTCAAACATTATcatggctgat at -50.5 from the transcription start; strong evidence (a person inferred or reviewed a computer inference of sequence function based on similarity to a consensus sequence.; binding of purified proteins; gene expression analysis). PMID 12730179, 17660422, 18297445, 18808381, 19220752
- uspE (promoter uspEp): uspE, universal stress protein E
    activator; weak evidence (gene expression analysis). PMID 20209085
- gadBC (promoter gadBp, sigma70): gadB, glutamate decarboxylase B; gadC, L-glutamate:4-aminobutyrate antiporter
    activator, site atttaaacacGAGTCCTTTGCACTTGCTTActttatcgat at -39.5 from the transcription start; strong evidence (binding of purified proteins; gene expression analysis). PMID 11976288, 12446650, 12730179, 15795232, 16980449
    activator, site gaatttcataTTGTATTGTTTTTCAATGAAaaaatattat at -119.5 from the transcription start; strong evidence (binding of purified proteins; gene expression analysis). PMID 11976288, 12446650, 12730179, 15795232, 16980449
    activator, site ataataatcaAGTACTAATAGTGATATTTTaaggtctgat at -231.5 from the transcription start; confirmed evidence (binding of purified proteins; a person inferred or reviewed a computer inference of sequence function based on similarity to a consensus sequence.; inferred by a human based on computational evidence; chip-exo evidence used in manual assertion; gene expression analysis; high-throughput rna-seq evidence). PMID 12446650, 16980449, 26258987, 18808381
    activator, site tgatattttaAGGTCTGATTTTTACGTGATaattcaggag at -210.5 from the transcription start; strong evidence (binding of purified proteins; a person inferred or reviewed a computer inference of sequence function based on similarity to a consensus sequence.; gene expression analysis). PMID 12446650, 16980449, 18808381
    activator, site gataattcagGAGACACAGAATGCGCATAAaaataacagc at -184.0 from the transcription start; strong evidence (inferred by a human based on computational evidence; chip-exo evidence used in manual assertion; high-throughput rna-seq evidence). PMID 26258987
    activator, site ctatttttatGTAATAATTTTATAAATGCGttcaaaataa at -268.0 from the transcription start; strong evidence (inferred by a human based on computational evidence; chip-exo evidence used in manual assertion; high-throughput rna-seq evidence). PMID 26258987
    activator, site ttcaatgaaaAAATATTATTCGCGTAATATctcacgataa at -98.5 from the transcription start; strong evidence (binding of purified proteins; gene expression analysis). PMID 12446650, 12730179, 15795232, 16980449, 11976288
    activator, site cttgcttactTTATCGATAAATCCTACTTTtttaatgcga at -17.5 from the transcription start; strong evidence (binding of purified proteins; gene expression analysis). PMID 12730179, 15795232, 16980449, 11976288, 12446650
- slp-dctR (promoter slpp, sigma70): slp, starvation lipoprotein; dctR, putative DNA-binding transcriptional regulator DctR
    activator, site ctaaacagaaAGGATATAAACATCAGACAGgtttacgtta at -81.5 from the transcription start; confirmed evidence (a person inferred or reviewed a computer inference of sequence function based on similarity to a consensus sequence.; binding of purified proteins; inferred by a human based on computational evidence; chip-exo evidence used in manual assertion; gene expression analysis; high-throughput rna-seq evidence). PMID 12730179, 18808381, 26258987
    activator, site aaagaaatatCTATTATGGTTTTAATATTTgttgataagg at -3.0 from the transcription start; strong evidence (inferred by a human based on computational evidence; chip-exo evidence used in manual assertion; high-throughput rna-seq evidence). PMID 26258987
    activator, site ttttaatattTGTTGATAAGGATAGTAACAtgaacatgac at 17.0 from the transcription start; strong evidence (inferred by a human based on computational evidence; chip-exo evidence used in manual assertion; high-throughput rna-seq evidence). PMID 26258987
    activator, site ggatataaacATCAGACAGGTTTACGTTACtatcaggcat at -70.5 from the transcription start; strong evidence (inferred by a human based on computational evidence; chip-exo evidence used in manual assertion; high-throughput rna-seq evidence). PMID 26258987
    activator, site atcagacaggTTTACGTTACTATCAGGCATatcacctcag at -60.5 from the transcription start; strong evidence (automated inference based on similarity to consensus sequences; binding of purified proteins; gene expression analysis). PMID 12730179, 18808381
- gadEF-mdtEF (promoter gadEp2, sigma38): gadE, DNA-binding transcriptional activator GadE; gadF, small regulatory RNA GadF; mdtE, multidrug efflux pump membrane fusion protein MdtE; mdtF, multidrug efflux pump RND permease MdtF
    activator, site aaacattatcATGGCTGATATTTTCCGTAGtcaggtttaa at -574.5 from the transcription start; strong evidence (a person inferred or reviewed a computer inference of sequence function based on similarity to a consensus sequence.; binding of purified proteins; gene expression analysis). PMID 12730179, 17660422, 18297445, 18808381, 19220752
    activator, site ctatggcaaaTTAGCCATTTCAAACATTATcatggctgat at -595.5 from the transcription start; strong evidence (a person inferred or reviewed a computer inference of sequence function based on similarity to a consensus sequence.; binding of purified proteins; gene expression analysis). PMID 12730179, 17660422, 18297445, 18808381, 19220752
- gadY (promoter gadYp, sigma38): gadY, small regulatory RNA GadY
    activator, site cgcacagcgtATAGCTTATGTTTATAAAAAaatggctgat at -50.5 from the transcription start; weak evidence (gene expression analysis). PMID 18808381
    activator, site ttataaaaaaATGGCTGATCTTATTTCCAGtaaaagttat at -29.5 from the transcription start; weak evidence (gene expression analysis). PMID 18808381
- gadAX (promoter gadAp, sigma70): gadA, glutamate decarboxylase A; gadX, DNA-binding transcriptional dual regulator GadX
    activator, site tacgataataAAGTCTGTTTTTAATATTATcatgttaaat at -121.5 from the transcription start; strong evidence (binding of purified proteins; a person inferred or reviewed a computer inference of sequence function based on similarity to a consensus sequence.; gene expression analysis). PMID 11976288, 12446650, 12730179, 15795232, 16980449, 18808381
    activator, site taagcctgtaATGCCTTGCTTCCATTGCGGataaatccta at -31.5 from the transcription start; strong evidence (binding of purified proteins; gene expression analysis). PMID 11976288, 12446650, 12730179, 15795232, 16980449
    activator, site taatattatcATGTTAAATGTTTATATTATaaaaagtcgt at -100.5 from the transcription start; strong evidence (binding of purified proteins; a person inferred or reviewed a computer inference of sequence function based on similarity to a consensus sequence.; gene expression analysis). PMID 12730179, 15795232, 16980449, 11976288, 12446650, 18808381
    activator, site atattataaaAAGTCGTTTTTCTGCTTAGgattttgtta at -78.0 from the transcription start; strong evidence (binding of purified proteins; gene expression analysis). PMID 12730179, 15795232, 16980449, 11976288, 12446650
    activator, site tctgcttaggATTTTGTTATTTAAATTAAGcctgtaatgc at -57.5 from the transcription start; strong evidence (binding of purified proteins; gene expression analysis). PMID 12730179, 15795232, 16980449, 11976288, 12446650
    activator, site ccattgcggaTAAATCCTACTTTTTTATTGccttcaaata at -10.5 from the transcription start; strong evidence (binding of purified proteins; gene expression analysis). PMID 12730179, 15795232, 16980449, 11976288, 12446650
- gadW (promoter gadWp2): gadW, DNA-binding transcriptional dual regulator GadW
    repressor, site atcagccattTTTTTATAAACATAAGCTATacgctgtgcg at -32.5 from the transcription start; weak evidence (gene expression analysis). PMID 18808381
    repressor, site ctcagtaagtTAAATATAACTTTTACTGGAaataagatca at -68.5 from the transcription start; strong evidence (inferred by a human based on computational evidence; chip-exo evidence used in manual assertion; high-throughput rna-seq evidence). PMID 26258987
    repressor, site tccctgttggCACGGGAAACTTTGTGCTCTcagtaagtta at -96.5 from the transcription start; strong evidence (inferred by a human based on computational evidence; chip-exo evidence used in manual assertion; high-throughput rna-seq evidence). PMID 26258987
    repressor, site ataacttttaCTGGAAATAAGATCAGCCATttttttataa at -53.5 from the transcription start; weak evidence (gene expression analysis). PMID 18808381
- btuB-murI (promoter btuBp, sigma70): btuB, cobalamin outer membrane transporter; murI, glutamate racemase
    repressor, site cggtaaggaaAGGTGCGATGATTGCGTTATgcggacactg at 74.5 from the transcription start; strong evidence (a person inferred or reviewed a computer inference of sequence function based on similarity to a consensus sequence.; binding of purified proteins; gene expression analysis). PMID 21314918
    repressor, site cggacactgcCATTCGGTGGGAAGTCATCAtctcttagta at 105.5 from the transcription start; strong evidence (binding of purified proteins; gene expression analysis). PMID 21314918
    repressor, site atctcttagtATCTTAGATACCCCTCCAAGcccgaagacc at 134.5 from the transcription start; strong evidence (binding of purified proteins; gene expression analysis). PMID 21314918
- hdeD (promoter hdeDp, sigma70): hdeD, acid-resistance membrane protein
    activator, site atcagatattTTTATTTCAATACAATGAGTtacagatgca at -94.5 from the transcription start; strong evidence (a person inferred or reviewed a computer inference of sequence function based on similarity to a consensus sequence.; automated inference based on similarity to consensus sequences; binding of purified proteins; gene expression analysis). PMID 12730179, 14702398, 18083817, 18808381
    activator, site atgttgatggAAAATATCAAAATCAGATATttttatttca at -115.5 from the transcription start; strong evidence (a person inferred or reviewed a computer inference of sequence function based on similarity to a consensus sequence.; binding of purified proteins; gene expression analysis). PMID 12730179, 14702398, 18083817, 18808381
- gadXW (promoter gadXp, sigma38): gadX, DNA-binding transcriptional dual regulator GadX; gadW, DNA-binding transcriptional dual regulator GadW
    activator; weak evidence (gene expression analysis). PMID 12446650, 14702398, 18808381
- ydeNM (promoter ydeNp, sigma70): ydeN, putative sulfatase YdeN; ydeM, putative anaerobic sulfatase maturation enzyme YdeM
    repressor, site tttttcccttTTTTTAGCTAAATCTGCTATctctttatgt at -69.0 from the transcription start; strong evidence (inferred by a human based on computational evidence; chip-exo evidence used in manual assertion; high-throughput rna-seq evidence). PMID 26258987
    repressor, site cacatatttaTGCACTTGCATAACCTGTTGcatgattatt at -233.5 from the transcription start; strong evidence (inferred by a human based on computational evidence; chip-exo evidence used in manual assertion; high-throughput rna-seq evidence). PMID 26258987
- ynfB-speG (promoter ynfBp, sigma38): ynfB, DUF1283 domain-containing protein YnfB; speG, spermidine N-acetyltransferase
    repressor, site ttaaccacaaCCAGGGCAGAAAGCATCCAAtaatttcaca at -94.5 from the transcription start; strong evidence (inferred by a human based on computational evidence; chip-exo evidence used in manual assertion; high-throughput rna-seq evidence). PMID 26258987
- tppB (promoter tppBp, sigma70): dtpA, dipeptide/tripeptide:H+ symporter DtpA
    repressor, site cgttaagccaTCACCCCCCTCTCAGTGCAGtgaaaaaatc at -151.0 from the transcription start; strong evidence (inferred by a human based on computational evidence; chip-exo evidence used in manual assertion; high-throughput rna-seq evidence). PMID 26258987
- gadBC (promoter gadBp2, sigma38): gadB, glutamate decarboxylase B; gadC, L-glutamate:4-aminobutyrate antiporter
    activator, site ctatttttatGTAATAATTTTATAAATGCGttcaaaataa at -268.0 from the transcription start; strong evidence (inferred by a human based on computational evidence; chip-exo evidence used in manual assertion; high-throughput rna-seq evidence). PMID 26258987
    activator, site gataattcagGAGACACAGAATGCGCATAAaaataacagc at -184.0 from the transcription start; strong evidence (inferred by a human based on computational evidence; chip-exo evidence used in manual assertion; high-throughput rna-seq evidence). PMID 26258987
    activator, site tgatattttaAGGTCTGATTTTTACGTGATaattcaggag at -210.5 from the transcription start; strong evidence (binding of purified proteins; a person inferred or reviewed a computer inference of sequence function based on similarity to a consensus sequence.; gene expression analysis). PMID 12446650, 16980449, 18808381
    activator, site ataataatcaAGTACTAATAGTGATATTTTaaggtctgat at -231.5 from the transcription start; confirmed evidence (binding of purified proteins; a person inferred or reviewed a computer inference of sequence function based on similarity to a consensus sequence.; inferred by a human based on computational evidence; chip-exo evidence used in manual assertion; gene expression analysis; high-throughput rna-seq evidence). PMID 12446650, 16980449, 26258987, 18808381
    activator, site gaatttcataTTGTATTGTTTTTCAATGAAaaaatattat at -119.5 from the transcription start; strong evidence (binding of purified proteins; gene expression analysis). PMID 11976288, 12446650, 12730179, 15795232, 16980449
    activator, site atttaaacacGAGTCCTTTGCACTTGCTTActttatcgat at -39.5 from the transcription start; strong evidence (binding of purified proteins; gene expression analysis). PMID 11976288, 12446650, 12730179, 15795232, 16980449
    activator, site cttgcttactTTATCGATAAATCCTACTTTtttaatgcga at -17.5 from the transcription start; strong evidence (binding of purified proteins; gene expression analysis). PMID 12730179, 15795232, 16980449, 11976288, 12446650
    activator, site ttcaatgaaaAAATATTATTCGCGTAATATctcacgataa at -98.5 from the transcription start; strong evidence (binding of purified proteins; gene expression analysis). PMID 12446650, 12730179, 15795232, 16980449, 11976288
- hdeAB-yhiD (promoter hdeAp2, sigma38): hdeA, periplasmic acid stress chaperone HdeA; hdeB, periplasmic acid stress chaperone HdeB; yhiD, inner membrane protein YhiD
    repressor, site tgaaataaaaATATCTGATTTTGATATTTTccatcaacat at -53.5 from the transcription start; strong evidence (a person inferred or reviewed a computer inference of sequence function based on similarity to a consensus sequence.; binding of purified proteins; gene expression analysis). PMID 12730179, 14702398, 18083817, 18808381
    repressor, site tgcatctgtaACTCATTGTATTGAAATAAAaatatctgat at -74.5 from the transcription start; strong evidence (a person inferred or reviewed a computer inference of sequence function based on similarity to a consensus sequence.; automated inference based on similarity to consensus sequences; binding of purified proteins; gene expression analysis). PMID 12730179, 14702398, 18083817, 18808381
    activator, site tgaaataaaaATATCTGATTTTGATATTTTccatcaacat at -53.5 from the transcription start; strong evidence (a person inferred or reviewed a computer inference of sequence function based on similarity to a consensus sequence.; binding of purified proteins; gene expression analysis). PMID 12730179, 14702398, 18083817, 18808381
    repressor, site gcgtctaagaATGCAGTCGATTTAATAAAAatttcctaat at -126.5 from the transcription start; weak evidence (automated inference based on similarity to consensus sequences; gene expression analysis). PMID 12730179, 18083817
    activator, site gcgtctaagaATGCAGTCGATTTAATAAAAatttcctaat at -126.5 from the transcription start; weak evidence (automated inference based on similarity to consensus sequences; gene expression analysis). PMID 12730179, 18083817
    activator, site tgcatctgtaACTCATTGTATTGAAATAAAaatatctgat at -74.5 from the transcription start; strong evidence (a person inferred or reviewed a computer inference of sequence function based on similarity to a consensus sequence.; automated inference based on similarity to consensus sequences; binding of purified proteins; gene expression analysis). PMID 12730179, 14702398, 18083817, 18808381
- gadAX (promoter gadAp2, sigma38): gadA, glutamate decarboxylase A; gadX, DNA-binding transcriptional dual regulator GadX
    activator, site taagcctgtaATGCCTTGCTTCCATTGCGGataaatccta at -31.5 from the transcription start; strong evidence (binding of purified proteins; gene expression analysis). PMID 11976288, 12446650, 12730179, 15795232, 16980449
    activator, site tacgataataAAGTCTGTTTTTAATATTATcatgttaaat at -121.5 from the transcription start; strong evidence (binding of purified proteins; a person inferred or reviewed a computer inference of sequence function based on similarity to a consensus sequence.; gene expression analysis). PMID 11976288, 12446650, 12730179, 15795232, 16980449, 18808381
    activator, site ccattgcggaTAAATCCTACTTTTTTATTGccttcaaata at -10.5 from the transcription start; strong evidence (binding of purified proteins; gene expression analysis). PMID 12730179, 15795232, 16980449, 11976288, 12446650
    activator, site tctgcttaggATTTTGTTATTTAAATTAAGcctgtaatgc at -57.5 from the transcription start; strong evidence (binding of purified proteins; gene expression analysis). PMID 12730179, 15795232, 16980449, 11976288, 12446650
    activator, site atattataaaAAGTCGTTTTTCTGCTTAGgattttgtta at -78.0 from the transcription start; strong evidence (binding of purified proteins; gene expression analysis). PMID 12730179, 15795232, 16980449, 11976288, 12446650
    activator, site taatattatcATGTTAAATGTTTATATTATaaaaagtcgt at -100.5 from the transcription start; strong evidence (binding of purified proteins; a person inferred or reviewed a computer inference of sequence function based on similarity to a consensus sequence.; gene expression analysis). PMID 12730179, 15795232, 16980449, 11976288, 12446650, 18808381
- hdeD (promoter hdeDp2, sigma38): hdeD, acid-resistance membrane protein
    activator, site atcagatattTTTATTTCAATACAATGAGTtacagatgca at -94.5 from the transcription start; strong evidence (a person inferred or reviewed a computer inference of sequence function based on similarity to a consensus sequence.; automated inference based on similarity to consensus sequences; binding of purified proteins; gene expression analysis). PMID 12730179, 14702398, 18083817, 18808381
    activator, site atgttgatggAAAATATCAAAATCAGATATttttatttca at -115.5 from the transcription start; strong evidence (a person inferred or reviewed a computer inference of sequence function based on similarity to a consensus sequence.; binding of purified proteins; gene expression analysis). PMID 12730179, 14702398, 18083817, 18808381
- lon (promoter lonp2, sigma32): lon, Lon protease
    activator; weak evidence (gene expression analysis). PMID 14702398
- glnK-amtB (promoter glnKp, sigma54): glnK, nitrogen regulatory protein PII-2; amtB, ammonium transporter
    activator; weak evidence (gene expression analysis). PMID 14702398
- lon (promoter lonp, sigma70): lon, Lon protease
    activator; weak evidence (gene expression analysis). PMID 14702398
- rpoS (promoter rpoSp, sigma70): rpoS, RNA polymerase sigma factor RpoS
    activator; weak evidence (gene expression analysis). PMID 14702398
- hns (promoter hnsp, sigma70): hns, DNA-binding transcriptional dual regulator H-NS
    activator; weak evidence (gene expression analysis). PMID 14702398
- cadBA (promoter cadBp, sigma70): cadB, lysine:cadaverine antiporter; cadA, lysine decarboxylase 1
    activator; weak evidence (gene expression analysis). PMID 14702398
- asnB (promoter asnBp): asnB, asparagine synthetase B
    activator; weak evidence (gene expression analysis). PMID 14702398
- glsA-ybaT (promoter glsAp, sigma38): glsA, glutaminase 1; ybaT, putative transporter YbaT
    activator, site gttaaatcagGATGCCTGAAAATCGGCACCggggtgagga at 11.5 from the transcription start; strong evidence (inferred by a human based on computational evidence; chip-exo evidence used in manual assertion; gene expression analysis; high-throughput rna-seq evidence). PMID 12730179, 14702398, 26258987
